Example of core model representing the main metabolic pathways of yeast (modified from )
Computational Strategies for a System-Level Understanding of Metabolism. Paolo Cazzaniga, et al. Metabolites. 2014 Dec;4(4):1034-1087. PMC4279158, F3

Example of core model representing the main metabolic pathways of yeast (modified from []). The pathways included in this example are: glycolysis (green arrows), ethanol fermentative pathway (blue arrows), pentose phosphate pathway (light blue arrows), fatty acids biosynthesis (violet arrows), tricarboxylic acid (TCA) cycle (red arrows) and oxidative phosphorylation pathway (orange arrows).
